RHEA:29311: sulfoacetate + FMNH2 + O2 = FMN + sulfite + glyoxylate + H2O + 2 H(+)

Left side:
- sulfoacetate [sulfonatoacetate]: CHEBI:58824; formula C2H2O5S, charge -2; SMILES O=C([O-])CS(=O)(=O)[O-]
- FMNH2 [FMNH2(2−)]: CHEBI:57618; formula C17H21N4O9P, charge -2; SMILES Cc1cc2c(cc1C)N(C[C@H](O)[C@H](O)[C@H](O)COP(=O)([O-])[O-])c1[nH]c(=O)[nH]c(=O)c1N2
- O2 [dioxygen]: CHEBI:15379; formula O2, charge 0; SMILES O=O
Right side:
- FMN [FMN(3−)]: CHEBI:58210; formula C17H18N4O9P, charge -3; SMILES Cc1cc2nc3c(=O)[n-]c(=O)nc-3n(C[C@H](O)[C@H](O)[C@H](O)COP(=O)([O-])[O-])c2cc1C
- sulfite: CHEBI:17359; formula O3S, charge -2; SMILES O=S([O-])[O-]
- glyoxylate: CHEBI:36655; formula C2HO3, charge -1; SMILES O=CC(=O)[O-]
- H2O [water]: CHEBI:15377; formula H2O, charge 0; SMILES O
- 2 x H(+) [hydron]: CHEBI:15378; formula H, charge 1; SMILES [H+]
Reaction SMILES (left to right): O=C([O-])CS(=O)(=O)[O-].CC1=C(C)C=C2C(=C1)NC1=C(NC(=O)NC1=O)N2C[C@H](O)[C@H](O)[C@H](O)COP(=O)([O-])[O-].O=O>>CC1=C(C)C=C2C(=C1)/N=C1/C(=O)[N-]C(=O)N=C1N2C[C@H](O)[C@H](O)[C@H](O)COP(=O)([O-])[O-].O=S([O-])[O-].[H]C(=O)C(=O)[O-].[H]O[H].[H+].[H+]
Status: approved, chemically balanced.

Literature: PMID:10480865
